(R)-pantothenate biosynthesis in Buchnera aphidicola subsp. Schizaphis graminum (strain Sg)

Class: Cofactor biosynthesis

Sub-pathway: (R)-pantoate from 3-methyl-2-oxobutanoate
Step 1 of 2: 3-methyl-2-oxobutanoate hydroxymethyltransferase, gene panB (BUsg_191), UniProt Q8K9U6, EC 2.1.2.11
  (6R)-5,10-methylene-5,6,7,8-tetrahydrofolate + 3-methyl-2-oxobutanoate + H2O = 2-dehydropantoate + (6S)-5,6,7,8-tetrahydrofolate [RHEA:11824]
  Cofactors: Mg(2+)
  Location: Cytoplasm
  Evidence for the pathway: by sequence model

Sub-pathway: (R)-pantothenate from (R)-pantoate and beta-alanine
Step 1 of 1: Pantothenate synthetase, gene panC (BUsg_190), UniProt Q8K9U7, EC 6.3.2.1
  (R)-pantoate + beta-alanine + ATP = (R)-pantothenate + AMP + diphosphate + H(+) [RHEA:10912]
  Location: Cytoplasm
  Evidence for the pathway: by sequence model
